Possible Homo sapiens genes, matched automatically to the figure's text: CORD1, HMOX1, GABPA, NFE2L2, PIGF, GDF15, GTF2H1, SQSTM1, KHDRBS1, NUP62, DCTN4, KEAP1

Caption: GDF15 alleviates SCI-induced neuronal ferroptosis by regulating the p62-Keap1-Nrf2 signaling pathway. After SCI, cracked blood vessels at the injured cords result in the lysis and destruction of erythrocytes, which release a large amount of iron. Excessive iron accumulated in neurons produces superfluous ROS and causes neuronal ferroptosis, which promotes the activation of the p62-Keap1-Nrf2 signaling pathway. Besides, GDF15 in neurons further facilitates the activation of the p62-Keap1-Nrf2 pathway by stabilizing p62 and increased Nrf2 and HO-1 inhibit the accumulation of ROS and thus alleviate neuronal ferroptosis. GDF15 is suggested as a potential target on mitigating nervous tissue loss and promoting locomotor recovery post SCI.
Paper: Growth Differentiation Factor 15 Regulates Oxidative Stress-Dependent Ferroptosis Post Spinal Cord Injury by Stabilizing the p62-Keap1-Nrf2 Signaling Pathway. Mingjie Xia, et al. Front Aging Neurosci. 2022;14:905115. PMC9289442, F7
Pathway figure: Growth Differentiation Factor 15 Regulates Oxidative Stress-Dependent Ferroptosis Post Spinal Cord Injury by Stabilizing the p62-Keap1-Nrf2 Signaling Pathway
